Organism: Homo sapiens
Location: Membrane; Single-pass type I membrane protein
General function: Involved in binding
Domains: Sushi (PF00084), Xlink (PF00193)

## Associated metabolites
Hyaluronic acid

## Gene Ontology
Function: hyaluronic acid binding; glycosaminoglycan binding; polysaccharide binding; pattern binding; binding
Process: cellular process; cell adhesion

## References
PMID 16641997, PMID 9628581

Protein: Sushi domain-containing protein 5 (gene SUSD5, UniProt O60279, HMDBP10904, locus 3p22.3)